Kinase: Ntrk3 (neurotrophic tyrosine kinase, receptor, type 3)
Species: Mus musculus
Database: PhosphoSitePlus kinase-substrate dataset
Notation: residue and position, then seven residues on each side, with modifiable residues in lower case

Substrates (1):
- Nlgn1 (neuroligin 1): Y782 RTACPPDyTLAMRRS (in vitro, human kinase)
